Relations of Homo sapiens CYBC1 in Comparative Toxicogenomics Database, through Pathway Commons

CYBC1 is affected by (-)-demecolcine [PMID 23649840]; 17beta-estradiol [PMID 23019147]; 2,3,7,8-tetrachlorodibenzodioxine [PMID 20106945, 21632981, 32109520]; Aflatoxin B2 alpha [PMID 30157460]; FR900359 [PMID 37730182]; N(alpha)-methyl-L-tryptophan [PMID 31054353]; acrylamide [PMID 32763439]; aflatoxin B1 [PMID 27153756]; all-trans-retinoic acid [PMID 33167477]; aristolochic acid A [PMID 33212167]; atrazine [PMID 22378314]; benzo[a]pyrene [PMID 20106945, 21632981, 30157460]; cisplatin [PMID 27392435]; cobalt dichloride [PMID 19376846]; copper(II) chloride [PMID 34921933]; copper(II) sulfate [PMID 19549813]; cyclosporin A [PMID 25562108]; genistein [PMID 23019147]; glycidyl methacrylate [PMID 36641056]; ivermectin [PMID 32959892]; nickel atom [PMID 24768652, 25583101]; quercetin [PMID 21632981]; tert-butyl hydroperoxide [PMID 15336504]; valproic acid [PMID 29154799].